MNXR118166: reaction in the MetaNetX namespace

Reaction: (2S)-bisdechlorogeodin + H2O = Asterric acid
Mass and charge balanced.
Compounds:
- (2S)-bisdechlorogeodin (MNXM4171; chebi:15390), C17H14O7, charge 0, SMILES COC(=O)C1=CC(=O)C=C(OC)[C@@]12OC1=CC(C)=CC(O)=C1C2=O
- H2O (WATER; mnx:WATER), H2O, charge 0, SMILES [H]O[H]
- Asterric acid (MNXM97927; chebi:201421), C17H16O8, charge 0, SMILES COC(=O)C1=C(OC2=C(C(=O)O)C(O)=CC(C)=C2)C(OC)=CC(O)=C1

The same reaction in each source database:
- MetaCyc RXN-13554: (+)-bisdechlorogeodin + H2O => H+ + asterrate
- ModelSEED rxn44700: H2O + (+)-Bisdechlorogeodin = H+ + asterrate
